(5S,7E,9E,11Z,13E,15S)-15-hydroperoxy-5-hydroxyicosa-7,9,11,13-tetraenoate (cpd45941) in ModelSEED biochemistry

formula C20H31O5, charge -1, mass 351.462; SMILES CCCCC[C@@H](/C=C/C=C\C=C\C=C\C[C@@H](O)CCCC(=O)[O-])OO; InChIKey LGSROQVPGYXPPU-MZIOKOMLSA-M

MetaCyc CPD-22257

Formed in:
- O2 + LTA4 + Donor-H2 <=> Acceptor + (5S,7E,9E,11Z,13E,15S)-15-hydroperoxy-5-hydroxyicosa-7,9,11,13-tetraenoate (rxn60605)
Consumed in:
- (5S,7E,9E,11Z,13E,15S)-15-hydroperoxy-5-hydroxyicosa-7,9,11,13-tetraenoate => LXB4 (rxn58557)
- (5S,7E,9E,11Z,13E,15S)-15-hydroperoxy-5-hydroxyicosa-7,9,11,13-tetraenoate => LXA4 (rxn58976)